Organism: Bos taurus
Type: enzyme
General function: Energy production and conversion

## Associated metabolites
Oxalacetic acid; NADH

Protein: Malate dehydrogenase (gene MDH2, UniProt Q58DR9, BMDBP00619)